Swainston2016 - Reconstruction of human metabolic network (Recon 2.2) (BioModels MODEL1603150001): Xenobiotics metabolism
Organism: Homo sapiens
25 reactions and 32 genes.

1. RN0020 (RN0020C), EC 1.14.14.1
   dioxygen + H+ + NADPH(4-) + benzo[a]pyrene => H2O + NADP(3-) + Benzo[a]pyrene-2,3-oxide  (cytoplasm)

2. RN0021 (RN0021C), EC 3.3.2.9
   H2O + Benzo[a]pyrene-2,3-oxide <=> Benzo[a]pyrene-2,3-diol  (cytoplasm)
   Genes: EPHX2

3. RN0020 (RN0020R), EC 1.14.14.1
   dioxygen + H+ + NADPH(4-) + benzo[a]pyrene => H2O + NADP(3-) + Benzo[a]pyrene-2,3-oxide  (endoplasmic reticulum)
   Genes: CYP4F11 or CYP2S1 or CYP3A43 or CYP4F12 or CYP4X1 or CYP4Z1 or CYP19A1 or CYP1A1 or CYP1A2 or CYP1B1 or CYP2A13 or CYP2A6 or CYP2A7 or CYP2B6 or CYP2C18 or CYP2C8 or CYP2C9 or CYP2D6 or CYP2E1 or CYP2F1 or CYP2J2 or CYP3A4 or CYP3A5 or CYP3A7 or CYP4B1 or CYP4F8

4. RN0021 (RN0021R), EC 3.3.2.9
   H2O + Benzo[a]pyrene-2,3-oxide <=> Benzo[a]pyrene-2,3-diol  (endoplasmic reticulum)
   Genes: EPHX1

5. RN0021 (RN0021X), EC 3.3.2.9
   H2O + Benzo[a]pyrene-2,3-oxide <=> Benzo[a]pyrene-2,3-diol  (peroxisome)
   Genes: EPHX2

6. RN0022 (RN0022C), EC 3.3.2.9
   H2O + Benzo[a]pyrene-4,5-oxide <=> Benzo[a]pyrene-4,5-diol  (cytoplasm)
   Genes: EPHX2

7. RN0022 (RN0022R), EC 3.3.2.9
   H2O + Benzo[a]pyrene-4,5-oxide <=> Benzo[a]pyrene-4,5-diol  (endoplasmic reticulum)
   Genes: EPHX1

8. RN0022 (RN0022X), EC 3.3.2.9
   H2O + Benzo[a]pyrene-4,5-oxide <=> Benzo[a]pyrene-4,5-diol  (peroxisome)
   Genes: EPHX2

9. RN0023 (RN0023C), EC 3.3.2.9
   H2O + Benzo[a]pyrene-9,10-oxide <=> Benzo[a]pyrene-9,10-diol  (cytoplasm)
   Genes: EPHX2

10. RN0023 (RN0023R), EC 3.3.2.9
   H2O + Benzo[a]pyrene-9,10-oxide <=> Benzo[a]pyrene-9,10-diol  (endoplasmic reticulum)
   Genes: EPHX1

11. RN0023 (RN0023X), EC 3.3.2.9
   H2O + Benzo[a]pyrene-9,10-oxide <=> Benzo[a]pyrene-9,10-diol  (peroxisome)
   Genes: EPHX2

12. RN0027 (RN0027C), EC 1.14.14.1
   dioxygen + 2 H+ + 2 NADPH(4-) + 7,12-Dimethylbenz[a]anthracene => H2O + 2 NADP(3-) + 7,12-Dimethylbenz[a]anthracene-3,4-oxide  (cytoplasm)

13. RN0028 (RN0028C), EC 3.3.2.9
   H2O + 7,12-Dimethylbenz[a]anthracene-3,4-oxide <=> 7,12-Dimethylbenz[a]anthracene-3,4-diol  (cytoplasm)
   Genes: EPHX2

14. RN0029 (RN0029C), EC 1.14.14.1
   2 dioxygen + 2 NADPH(4-) + 7,12-Dimethylbenz[a]anthracene-3,4-diol + 2 H+ => 3 H2O + 2 NADP(3-) + 7,12-Dimethylbenz[a]anthracene-3,4-diol-1,2-epoxide  (cytoplasm)

15. RN0027 (RN0027R), EC 1.14.14.1
   dioxygen + 2 H+ + 2 NADPH(4-) + 7,12-Dimethylbenz[a]anthracene => H2O + 2 NADP(3-) + 7,12-Dimethylbenz[a]anthracene-3,4-oxide  (endoplasmic reticulum)
   Genes: (CYP39A1 and POR) or (CYP17A1 and POR) or (CYP1A1 and POR) or (CYP7B1 and POR)

16. RN0028 (RN0028R), EC 3.3.2.9
   H2O + 7,12-Dimethylbenz[a]anthracene-3,4-oxide <=> 7,12-Dimethylbenz[a]anthracene-3,4-diol  (endoplasmic reticulum)
   Genes: EPHX1

17. RN0029 (RN0029R), EC 1.14.14.1
   2 dioxygen + 2 NADPH(4-) + 7,12-Dimethylbenz[a]anthracene-3,4-diol + 2 H+ => 3 H2O + 2 NADP(3-) + 7,12-Dimethylbenz[a]anthracene-3,4-diol-1,2-epoxide  (endoplasmic reticulum)
   Genes: (CYP39A1 and POR) or (CYP17A1 and POR) or (CYP1A1 and POR) or (CYP3A7 and POR) or (CYP7B1 and POR)

18. RN0028 (RN0028X), EC 3.3.2.9
   H2O + 7,12-Dimethylbenz[a]anthracene-3,4-oxide <=> 7,12-Dimethylbenz[a]anthracene-3,4-diol  (peroxisome)
   Genes: EPHX2

19. RN0030 (RN0030C), EC 1.14.14.1
   dioxygen + 2 H+ + 2 NADPH(4-) + dibenzo[a,l]pyrene => H2O + 2 NADP(3-) + Dibenzo[a,l]pyrene-11,12-epoxide  (cytoplasm)

20. RN0031 (RN0031C), EC 3.3.2.9
   H2O + Dibenzo[a,l]pyrene-11,12-epoxide <=> Dibenzo[a,l]pyrene-11,12-diol  (cytoplasm)
   Genes: EPHX2

21. RN0032 (RN0032C), EC 1.14.14.1
   2 dioxygen + 2 NADPH(4-) + Dibenzo[a,l]pyrene-11,12-diol + 2 H+ => 3 H2O + 2 NADP(3-) + Dibenzo[a,l]pyrene-11,12-diol-13,14-epoxide  (cytoplasm)

22. RN0030 (RN0030R), EC 1.14.14.1
   dioxygen + 2 H+ + 2 NADPH(4-) + dibenzo[a,l]pyrene => H2O + 2 NADP(3-) + Dibenzo[a,l]pyrene-11,12-epoxide  (endoplasmic reticulum)
   Genes: (CYP17A1 and POR) or (CYP1A1 and POR) or (CYP7B1 and POR)

23. RN0031 (RN0031R), EC 3.3.2.9
   H2O + Dibenzo[a,l]pyrene-11,12-epoxide <=> Dibenzo[a,l]pyrene-11,12-diol  (endoplasmic reticulum)
   Genes: EPHX1

24. RN0032 (RN0032R), EC 1.14.14.1
   2 dioxygen + 2 NADPH(4-) + Dibenzo[a,l]pyrene-11,12-diol + 2 H+ => 3 H2O + 2 NADP(3-) + Dibenzo[a,l]pyrene-11,12-diol-13,14-epoxide  (endoplasmic reticulum)
   Genes: (CYP39A1 and POR) or (CYP17A1 and POR) or (CYP1A1 and POR) or (CYP3A7 and POR) or (CYP7B1 and POR)

25. RN0031 (RN0031X), EC 3.3.2.9
   H2O + Dibenzo[a,l]pyrene-11,12-epoxide <=> Dibenzo[a,l]pyrene-11,12-diol  (peroxisome)
   Genes: EPHX2